# L-lactate dehydrogenase B chain (gene LDHB, UniProt P07195, HMDBP03577, locus 12p12.2-p12.1); also called LDH heart subunit, LDH-B, LDH-H, Renal carcinoma antigen NY-REN-46

Organism: Homo sapiens
EC: 1.1.1.27
Location: Cytoplasm
General function: Involved in oxidoreductase activity, acting on the CH-OH group of donors, NAD or NADP as acceptor
Domains: Ldh_1_C (PF02866), Ldh_1_N (PF00056)

## Reactions
reaction R00703 (experimental data)
reaction R01000 (experimental data)
reaction R03104 (experimental data)

## Pathways
Cysteine and methionine metabolism (map00270); Glycolysis / Gluconeogenesis (map00010); Propanoate metabolism (map00640); pyruvate fermentation to lactate; Pyruvate metabolism (map00620)

## Associated metabolites
L-Lactic acid; NAD; Pyruvic acid; NADH; Hydrogen Ion; 2-Hydroxybutyric acid; 2-Ketobutyric acid; 3-Mercaptolactic acid; 3-Mercaptopyruvic acid

## Gene Ontology
Biological process: cellular carbohydrate metabolic process; pyruvate metabolic process; glycolysis; lactate metabolic process; NAD metabolic process
Cellular component: cytosol; mitochondrion
Component: cytoplasm; intracellular part; cell part
Function: catalytic activity; l-lactate dehydrogenase activity; lactate dehydrogenase activity; oxidoreductase activity; oxidoreductase activity, acting on ch-oh group of donors; oxidoreductase activity, acting on the ch-oh group of donors, nad or nadp as acceptor
Molecular function: L-lactate dehydrogenase activity; NAD binding
Process: glycolysis; metabolic process; primary metabolic process; carbohydrate metabolic process; cellular carbohydrate metabolic process; glucose metabolic process; glucose catabolic process; small molecule metabolic process; alcohol metabolic process; monosaccharide metabolic process; oxidation reduction; hexose metabolic process

## References
PMID 15489334, PMID 15592455, PMID 19608861, PMID 19690332, PMID 18083107, PMID 10508479, PMID 19534553, PMID 2930497, PMID 3435492, PMID 11276087, PMID 8314553, PMID 8462975, PMID 1587525, PMID 2334429, PMID 8611651, PMID 10211631, PMID 9929983, PMID 11509017